Holmium
Homo sapiens, Comparative Toxicogenomics Database, MeSH D006695

Interactions in context:
- Holmium inhibits the reaction [CACNA1G protein results in increased transport of Barium] (PMID 12163980)
